# References for The Lysophospholipid Transporter(s) across the Blood-Brain Barrier (LPLT-BBB) Family (TC 9.C.21)

Tsukahara, T., M. Sasaki, H. Haniu, and Y. Matsuda. (2023). Lysophospholipids transport across blood-brain barrier in an in vitro reconstruction model. Biochem. Biophys. Res. Commun. 676: 91-96.